One subsystem of Taffi2014 - Extension of metabolic reconstruction of Pseudomonas putida KT2440 with aerobic pathway of PCBs degradation (BioModels MODEL1407250000), a genome-scale metabolic model of Pseudomonas putida: 12 reactions and 11 genes.

- 2-Oxobutanoate + H+ + Pyruvate => (S)-2-Aceto-2-hydroxybutanoate + CO2 in the cytoplasm. 2-aceto-2-hydroxybutanoate synthase (EC 2.2.1.6), encoded by PP_4679 and PP_4680.
- (S)-2-Aceto-2-hydroxybutanoate + H+ + Nicotinamide adenine dinucleotide phosphate - reduced <=> (R)-2,3-Dihydroxy-3-methylpentanoate + Nicotinamide adenine dinucleotide phosphate in the cytoplasm. ketol-acid reductoisomerase (2-Acetolactate) (EC 1.1.1.86), encoded by PP_4678. PMID 12691757.
- (R)-2,3-Dihydroxy-3-methylpentanoate => (S)-3-Methyl-2-oxopentanoate + H2O in the cytoplasm. Dihydroxy-acid dehydratase (2,3-dihydroxy-3-methylpentanoate) (EC 4.2.1.9), encoded by PP_5128. PMID 12534463.
- ATP + L-Isoleucine + tRNA(Ile) => AMP + L-Isoleucyl-tRNA(Ile) + Diphosphate in the cytoplasm. Isoleucyl-tRNA synthetase (EC 6.1.1.5), encoded by PP_0603. PMID 12534463.
- 3-Carboxy-2-hydroxy-4-methylpentanoate + Nicotinamide adenine dinucleotide <=> 3-Carboxy-4-methyl-2-oxopentanoate + H+ + Nicotinamide adenine dinucleotide - reduced in the cytoplasm. 3-isopropylmalate dehydrogenase reversible (EC 1.1.1.85), encoded by PP_1988. PMID 4829932.
- 3-Carboxy-4-methyl-2-oxopentanoate + H+ => 4-Methyl-2-oxopentanoate + CO2 in the cytoplasm. 2-Oxo-4-methyl-3-carboxypentanoate decarboxylation (EC 1.1.1.85), no gene assigned.
- 3-Carboxy-2-hydroxy-4-methylpentanoate <=> 2-Isopropylmaleate + H2O in the cytoplasm. 3-isopropylmalate dehydratase (EC 4.2.1.33), encoded by PP_1986 and PP_1985. PMID 4829932.
- 2-Isopropylmaleate + H2O <=> 3-Carboxy-3-hydroxy-4-methylpentanoate in the cytoplasm. 2-isopropylmalate hydratase (EC 4.2.1.33), encoded by PP_1986 and PP_1985. PMID 4829932.
- 3-Methyl-2-oxobutanoate + Acetyl-CoA + H2O => 3-Carboxy-3-hydroxy-4-methylpentanoate + Coenzyme A + H+ in the cytoplasm. 2-isopropylmalate synthase (EC 4.1.3.12), encoded by PP_1025. PMID 4829932.
- (R)-2,3-Dihydroxy-3-methylbutanoate + Nicotinamide adenine dinucleotide phosphate <=> (S)-2-Acetolactate + H+ + Nicotinamide adenine dinucleotide phosphate - reduced in the cytoplasm. ketol-acid reductoisomerase (2,3-dihydroxy-3-methylbutanoate) (EC 1.1.1.86), encoded by PP_4678. PMID 12691757.
- ATP + L-Leucine + tRNA(Leu) => AMP + L-Leucyl-tRNA(Leu) + Diphosphate in the cytoplasm. Leucyl-tRNA synthetase (EC 6.1.1.4), encoded by PP_4794. PMID 12534463.
- ATP + tRNA(Val) + L-Valine => AMP + Diphosphate + L-Valyl-tRNA(Val) in the cytoplasm. Valyl-tRNA synthetase (EC 6.1.1.9), encoded by PP_0977. PMID 12534463.

Genes: PP_4679, PP_4680, PP_5128, PP_0603, PP_1988, PP_1986, PP_1985, PP_1025, PP_4678, PP_4794, PP_0977

Subsystem: Valine, Leucine, and Isoleucine Metabolism